LRRC14 (Homo sapiens): relations recorded in Comparative Toxicogenomics Database

LRRC14 is affected by 2-methylcholine [PMID 21179406]; atrazine [PMID 22378314]; benzo[a]pyrene [PMID 20106945, 27901495, 32234424]; butanal [PMID 26079696]; cobalt dichloride [PMID 19376846]; copper(II) sulfate [PMID 19549813]; cyclosporin A [PMID 20106945]; leflunomide [PMID 19751817, 28988120]; methylmercury chloride [PMID 28001369]; ozone [PMID 35430440]; paracetamol [PMID 22230336]; urethane [PMID 28818685]; valproic acid [PMID 29154799]; zoledronic acid [PMID 20977926].